TSPY1
Organism: Homo sapiens
Identifier: Q01534
Protein name: Testis-specific Y-encoded protein 1

Regulation collected from pathway and interaction resources:
CSNK2A1 (Casein kinase II subunit alpha) activates TSPY1 [HPRD, PhosphoPoint, PhosphoSite, SIGNOR, iPTMnet; PMID 16426576]
E2F4 (Transcription factor E2F4) regulates transcription of TSPY1 [HTRIdb; PMID 17531812]
Phosphorylation at Thr300 by CSNK2A1 [HPRD, KEA, PhosphoSite, SIGNOR; PMID 16426576]
Binding partners, no direction known: EEF1A1 [HPRD, SPIKE; PMID 18649364]

Intercellular roles and location: intracellular